EC 3.6.1.6, nucleoside-diphosphatase (SABIO-RK enzyme)
Other names: nucleoside-diphosphate phosphohydrolase; thiaminpyrophosphatase; UDPase; inosine diphosphatase; adenosine diphosphatase; IDPase; ADPase; adenosinepyrophosphatase; guanosine diphosphatase; guanosine 5'-diphosphatase; inosine 5'-diphosphatase; uridine diphosphatase; uridine 5'-diphosphatase; nucleoside diphosphate phosphatase; type B nucleoside diphosphatase; GDPase; CDPase; nucleoside 5'-diphosphatase; type L nucleoside diphosphatase; NDPase; nucleoside diphosphate phosphohydrolase
Class: Hydrolases > Acting on acid anhydrides > In phosphorous-containing anhydrides

Reactions measured:
- H2O + CDP <-> Phosphate + CMP
- H2O + IDP <-> Phosphate + IMP
- H2O + GDP <-> Phosphate + GMP
- H2O + UDP <-> Phosphate + UMP
- H2O + NDP <-> Phosphate + Nucleotide